ift172 (ZFIN:ZDB-GENE-040827-1)
GO-CAM causal activity model. Organism: Danio rerio.

Annotated activities:
- ift172 acts causally upstream of or within retina development in camera-type eye [mutant phenotype: PMID 25168386]
- ift172 acts causally upstream of or within regulation of TOR signaling [mutant phenotype: PMID 19008302]
- ift172 acts causally upstream of or within pronephros development [genetic interaction: PMID 19008302]
- ift172 acts causally upstream of or within photoreceptor cell maintenance [mutant phenotype: PMID 15716491]
- ift172 acts causally upstream of or within cilium assembly [mutant phenotype: PMID 19517571]